Reaction: malonyl-CoA:malonyl-CoA malonyltransferase (5,7-dihydroxy-2-methyl-4H-chromen-4-one-forming)
KEGG reaction R10238

Equation:
5 Malonyl-CoA <=> 5 CoA + 5,7-Dihydroxy-2-methyl-4H-chromen-4-one + 5 CO2 + H2O

Compounds:
* H2O (C00001, H2O)
* CoA (C00010, C21H36N7O16P3S)
* CO2 (C00011, CO2)
* Malonyl-CoA (C00083, C24H38N7O19P3S)
* 5,7-Dihydroxy-2-methyl-4H-chromen-4-one (C20462, C10H8O4)

Substrate-product pairs:
* CoA / Malonyl-CoA (RC00004)

Enzymes:
* 5,7-dihydroxy-2-methylchromone synthase (EC 2.3.1.216)

Cross-references:
* RHEA: 34842
